DTTP biosynthesis in Thermotoga petrophila (strain ATCC BAA-488 / DSM 13995 / JCM 10881 / RKU-1)

Class: Pyrimidine metabolism

Member: Flavin-dependent thymidylate synthase, gene thyX (Tpet_0471), UniProt A5IJX2, EC 2.1.1.148
  dUMP + (6R)-5,10-methylene-5,6,7,8-tetrahydrofolate + NADPH + H(+) = dTMP + (6S)-5,6,7,8-tetrahydrofolate + NADP(+) [RHEA:29043]
  Cofactors: FAD
  Evidence for the pathway: by sequence model
